Coiled-coil and C2 domain-containing protein 1A (gene CC2D1A, UniProt Q6P1N0, HMDBP07482, locus 19p13.12); also called FRE under dual repression-binding protein 1, Five repressor element under dual repression-binding protein 1, Freud-1, Putative NF-kappa-B-activating protein 023N

Organism: Homo sapiens
Location: Nucleus; Cytoplasm
General function: Lipid transport and metabolism
Specific function: Transcription factor that binds specifically to the FRE (five repressor element) and represses HTR1A gene transcription in neuronal cells. The combination of calcium and ATP specifically inactivates the binding with FRE. May play a role in the altered regulation of HTR1A associated with anxiety and major depression. Mediates HDAC-independent repression of HTR1A promoter in neuronal cell
Domains: C2 (PF00168)

Associated metabolites:
Calcium

References:
PMID 14702039, PMID 15489334, PMID 15592455, PMID 18669648, PMID 19413330, PMID 16964243, PMID 18220336, PMID 12761501, PMID 16033914